# PI3K/AKT Signaling
Organism: Homo sapiens
SIGNOR pathway: SIGNOR-PI3K-AKT

(From Wikipedia) The Akt Pathway, or PI3K-Akt Pathway is a signal transduction pathway that promotes survival and growth in response to extracellular signals. [...] Initial stimulation by one of the growth factors causes activation of a cell surface receptor and phosphorylation of PI3K. Activated PI3K then phosphorylates lipids on the plasma membrane, forming second messenger phosphatidylinositol (3,4,5)-trisphosphate (PIP3). Akt, a serine/threonine kinase, is recruited to the membrane by interaction with these phosphoinositide docking sites, so that it can be fully activated. Activated Akt mediates downstream responses, including cell survival, growth, proliferation, cell migration and angiogenesis, by phosphorylating a range of intracellular proteins. The pathway is present in all cells of higher eukaryotes and is highly conserved.

Causal relations, from stimulus to outcome:
- GF (protein family: EREG, ANGPT2, FGF10, FGF16, VEGFD, EFNA2, FGF17, FGF18, FGF19, PDGFB, EGF, TGFA, NGF, INS, IGF2, PDGFA, IGF1, FGF1, FGF4, FGF2, CSF1, FGF6, FGF3, FGF5, HGF, AREG, VEGFA, NTF3, EFNA1, KITLG, FGF7, BDNF, FGF9, NTF4, PGF, VEGFB, VEGFC, FLT3LG, EFNA3, EFNA4, EFNA5, FGF8, ANGPT1, PDGFD, FGF23, FGF22, FGF20, PDGFC, FGF21, ANGPT4) [extracellular] up-regulates the activity of RTKs (protein family) [receptor] by binding.
  Evidence (PMID 17306385; Homo sapiens): Multiple growth- and differentiation-inducing polypeptide factors bind to and activate transmembrane receptors tyrosine kinases (RTKs), to instigate a plethora of biochemical cascades culminating in regulation of cell fate.
- PTEN (Phosphatidylinositol 3,4,5-trisphosphate 3-phosphatase and dual-specificity protein phosphatase PTEN) down-regulates the quantity of PIP3 (small molecule) [receptor] by chemical modification.
  Evidence (PMID 11875759; Homo sapiens): PTEN dephosphorylates PI3P, lowering its cellular levels and resulting in the down-regulation of AKT.
- PPP2CA (Serine/threonine-protein phosphatase 2A catalytic subunit alpha isoform) down-regulates the activity of AKT (protein family) by dephosphorylation at Ser473 (RPHFPQFsYSASGTA).
  Evidence (PMID 15367694; Mus musculus): Protein phosphatase 2A negatively regulates insulin's metabolic signaling pathway by inhibiting Akt (protein kinase B) activity in 3T3-L1 adipocytes
- MKNK1 (MAP kinase-interacting serine/threonine-protein kinase 1) up-regulates EIF4E by phosphorylation at Ser209 (DTATKSGsTTKNRFV).
  Evidence (PMID 17724079; Homo sapiens): Inhibition of mammalian target of rapamycin induces phosphatidylinositol 3-kinase-dependent and mnk-mediated eukaryotic translation initiation factor 4e phosphorylation.Therefore, eif4e is considered a survival protein involved in cell cycle progression, cell transformation, and apoptotic resistance. Phosphorylation of eif4e (usually at ser209) increases its binding affinity for the cap of mrna and may also favor its entry into initiation complexes.
- mTORC2 (complex: MTOR, EEF1A1, PRR5, RICTOR, DEPTOR, MLST8) up-regulates the activity of AKT (protein family) by phosphorylation at Thr450 (TAQMITItPPDQDDS), Thr479 (FSYSASGtA), Ser477 (PQFSYSAsGTA), Ser473 (RPHFPQFsYSASGTA).
  Evidence (PMID 18566586; Mus musculus, MEF cell): MTORC2 phosphorylates newly synthesized Akt at the TM (Thr450) site to facilitate carboxyl-terminal folding and to stabilize Akt
  Evidence (PMID 21592956; Homo sapiens, blood platelet): Protein kinase B (PKB, Akt) is a Ser/Thr kinase involved in the regulation of cell survival, proliferation, and metabolism and is activated by dual phosphorylation on Thr(308) in the activation loop and Ser(473) in the hydrophobic motif. It plays a contributory role to platelet function, although little is known about its regulation. In this study, we investigated the role of the mammalian target of rapamycin complex (mTORC)-2 in Akt regulation using the recently identified small molecule ATP competitive mTOR inhibitors PP242 and Torin1.
  Evidence (PMID 24670654; Homo sapiens, MCF-7 cell): Phosphorylation of S477 and T479 at the Akt extreme carboxy terminus by cyclin-dependent kinase 2 (Cdk2)/cyclin A or mTORC2, under distinct physiological conditions, promotes Akt activation through facilitating, or functionally compensating for, S473 phosphorylation
  Evidence (PMID 15718470; Homo sapiens, HT-29 cell, A-549 cell): The rictor-mtor complex directly phosphorylated akt/pkb on ser473 in vitro and facilitated thr308 phosphorylation by pdk1
  Evidence (PMID 21157483; Homo sapiens): Mammalian TOR complex 1 (mTORC1) and mTORC2 exert their actions by regulating other important kinases, such as S6 kinase (S6K) and Akt.Recent findings have revealed novel important roles for mTORC2 in the phosphorylation of AGC kinase family members. mTORC2 phosphorylates and activates Akt, SGK, and PKC, which regulate cell survival, cell cycle progression and anabolism
- PIP3 (small molecule) [receptor] up-regulates the activity of AKT (protein family) by relocalization.
  Evidence (PMID 23633519; Homo sapiens, prostate gland cancer cell): Akt is a serine-threonine protein kinase that plays important roles in cell growth, proliferation and apoptosis. It is activated after binding to phosphatidylinositol phosphates pips) with phosphate groups at positions 3,4 and 3,4,5 on the inositol ring.
  Evidence (PMID 23119004; Homo sapiens): Binding of IGF to IGF-1R activates PI3K to generate PIP3 which in turn recruits and activates proteins that contain a pleckstrin homology ph) domain, including AKT and PDK1.
- PIP3 (small molecule) [receptor] up-regulates the activity of PDPK1 by chemical activation.
  Evidence (PMID 9094314; in vitro): We tested the kinase in the presence of several inositol phospholipids and found that only low micromolar concentrations of the D enantiomers of either phosphatidylinositol 3,4,5-triphosphate (PtdIns(3,4,5)P3) or PtdIns(3,4)P2 were effective in potently activating the kinase, which has been named PtdIns(3,4,5)P3-dependent protein kinase-1 (PDK1)
- PIP3 (small molecule) [receptor] up-regulates the activity of PDPK1 by relocalization.
  Evidence (PMID 21798082; Homo sapiens): Pip3 acts in turn as a docking site for two kinases, phosphoinositide-dependent kinase 1 (PDK1) and AKT, and the subsequent phosphorylation of AKT at serine 308 by PDK1, leading to AKT activation.
  Evidence (PMID 9637919; Chlorocebus aethiops): In response to PDGF, binding of ptdlns (3,4,5)p3 and/or ptdlns(3,4)p2 to the PH domain of PDK-1 causes its translocation to the plasma membrane where it co-localises with PKB, significantly contributing to the scale of PKB activation.
- RTKs (protein family: MUSK, EGFR, ERBB2, NTRK1, INSR, CSF1R, RET, IGF1R, MET, ROS1, PDGFRB, KIT, FGFR1, INSRR, PDGFRA, FLT1, EPHA1, FGFR2, ERBB3, FGFR4, FGFR3, EPHA2, EPHA3, EPHA8, EPHB2, LTK, AXL, RYK, TIE1, FLT4, KDR, FLT3, EPHB3, EPHA5, EPHB4, EPHB1, EPHA4, ROR1, ROR2, TEK, MST1R, TYRO3, DDR1, MERTK, PTK7, ERBB4, EPHA7, NTRK3, NTRK2, DDR2, AATK, LMTK2, EPHA6, ALK) [receptor] up-regulates the activity of PI3K (complex) by binding.
  Evidence (PMID 17306385; Homo sapiens): Another phospholipid modifying signaling pathway activated by RTKs is the PI3K pathway. This heterodimeric enzyme comprises two subunits, the p85 regulatory subunit harboring two SH2 domains, and the p110 catalytic subunit. PI3K activation may be achieved by binding of its p85 regulatory subunit to an activated receptor. Alternatively, RTK signaling may activate the small G protein Ras, which in turn recruits PI3K to the plasma membrane and induces a stimulatory conformational change in the lipid kinase
- RTKs (protein family) [receptor] up-regulates the activity of GRB2 by binding.
  Evidence (PMID 17306385; Homo sapiens): The adaptor protein Grb2 can bind with activated RTKs through an SH2 domain-phosphotyrosine interaction, while through the SH3 domain (a binding domain specific to proline-rich sequences) Grb2 interacts with the guanine nucleotide exchange factor, Sos.
- EIF4E (Eukaryotic translation initiation factor 4E) up-regulates Protein_synthesis (phenotype) (indirect).
  Evidence (PMID 15094766; Homo sapiens): A key player in the regulation of translation is the mRNA 5' cap-binding protein eIF4E, which is the rate-limiting member of the eIF4F complex
- AKT (protein family: AKT1, AKT2, AKT3) down-regulates the activity of FOXO (protein family) [nuclear factor] by phosphorylation at Ser315 (DFRSRTNsNASTVSG), Ser197 (APRRRAAsMDSSSKL), Ser262 (TFRPRSSsNASSVST), Thr32 (QSRPRSCtWPLQRPE), Ser253 (APRRRAVsMDNSNKY).
  Evidence (PMID 19188143; Homo sapiens, breast cancer cell, prostate gland cancer cell, leukemia cell, glioblastoma cell): Akt-dependent phosphorylation of foxo3a (thr32, ser253, and ser315 for human foxo3) enhances foxo3a/14?3?3 Interaction and promotes foxo3a nuclear export to the cytoplasm, resulting in the repression of foxo3a transcriptional function
  Evidence (PMID 10217147; Mus musculus, NIH-3T3-A14 cell): Here we show that protein kinase B phosphorylates AFX, a human orthologue of daf -16 (refs 5, 6, 9), both in vitro and in vivo.
  Evidence (PMID 18423396; Mus musculus, MEF cell): Akt1/PKBalpha was found to be the major regulator of phosphorylation and nuclear export of FoxO1, whose presence in the nucleus strongly attenuates adipocyte differentiation
  Evidence (PMID 19188143; Homo sapiens, breast cancer cell, prostate gland cancer cell, leukemia cell, glioblastoma cell): Akt-dependent phosphorylation of foxo3a (thr32, ser253, and ser315 for human foxo3) enhances foxo3a/14-3-3 Interaction and promotes foxo3a nuclear export to the cytoplasm, resulting in the repression of foxo3a transcriptional function
- AKT (protein family) down-regulates the activity of GSK3B by phosphorylation at Ser9 (SGRPRTTsFAESCKP).
  Evidence (PMID 9373175; Homo sapiens, HEK-293 cell): Evidence that the inhibition of glycogen synthase kinase-3_ by IGF-1 is mediated by PDK1/PKB-induced phosphorylation of Ser-9
  Evidence (PMID 23552696; Homo sapiens): Active AKT, a common mediator of cell survival signals induced by radiation through multiple intracellular signaling pathways,11, 12 suppresses apoptosis. AKT positively regulates cyclin D1 expression through inactivation of glycogen synthase kinase 3_ (GSK3_). The AKT-mediated phosphorylation of glycogen synthase kinase 3_ on serine9 decreases its kinase activity for Thr286 of cyclin D1, which inhibits the nuclear export and the cytoplasmic proteasomal degradation of cyclin D1
- AKT (protein family) down-regulates FOXO (protein family) [nuclear factor] by phosphorylation at Ser256 (SPRRRAAsMDNNSKF), Ser262 (TFRPRSSsNASSVST), Ser197 (APRRRAAsMDSSSKL).
  Evidence (PMID 10377430; in vitro, CV-1 cell): Here we show that the activation of phosphatidylinositol 3 (PI3) kinase by extracellular growth factors induces phosphorylation, nuclear export, and transcriptional inactivation of FKHR1, a member of the FKHR subclass of the forkhead family of transcription factors. Protein kinase B (PKB)/Akt, a key mediator of PI3 kinase signal transduction, phosphorylated recombinant FKHR1 in vitro at threonine-24 and serine-253. Mutants FKHR1(T24A), FKHR1(S253A), and FKHR1(T24A/S253A) were resistant to both PKB/Akt-mediated phosphorylation and PI3 kinase-stimulated nuclear export.
  Evidence (PMID 16272144; Homo sapiens): Foxo4 transcription factor, also referred to afx, contains three putative phosphorylation motif sites for protein kinase b (pkb), thr32, ser197, and ser262, and it is proposed that phosphorylated foxo4 stays in the cytosol and is imported to the nucleus through dephosphorylation to induce target gene expression
- AKT (protein family) up-regulates the activity of mTORC1 (complex) by phosphorylation.
  Evidence (PMID 19593385; Mus musculus, 3T3-L1 cell): In examining the requirements for different Akt-mediated phosphorylation sites on TSC2, we find that only TSC2 mutants lacking all five previously identified Akt sites fully block insulin-stimulated mTORC1 signaling in reconstituted Tsc2 null cells, and this mutant also inhibits adipogenesis
- AKT (protein family) up-regulates the activity of CREB1 [nuclear factor] by phosphorylation at Ser119 (EILSRRPsYRKILND).
  Evidence (PMID 9829964; Homo sapiens, HEK-293 cell): When overexpressed in serum-stimulated cells, Akt/PKB potently induced Ser-133 phosphorylation of CREB and promoted recruitment of CBP. Correspondingly, Akt/PKB stimulated target gene expression via CREB in a phospho(Ser-133)-dependent manner.
- PDPK1 (3-phosphoinositide-dependent protein kinase 1) up-regulates the activity of AKT (protein family) by phosphorylation at Thr308 (KDGATMKtFCGTPEY).
  Evidence (PMID 15743829; Homo sapiens): 3-phosphoinositide-dependent kinase 1 (PDK1) phosphorylates the activation loop of a number of protein serine/threonine kinases of the AGC kinase superfamily, including protein kinase B (PKB; also called Akt),
  Evidence (PMID 15718470; Homo sapiens): Akt/PKB activation requires the phosphorylation of Thr308 in the activation loop by the phosphoinositide-dependent kinase 1 (PDK1) and Ser473 within the carboxyl-terminal hydrophobic motif by an unknown kinase.
  Evidence (PMID 9512493; Homo sapiens, muscle, skeletal muscle, myotube): The activation of PKBbeta and PKBamma by PDK11 was accompanied by the phosphorylation of the residues equivalent to Thr308 in PKBalpha, namely Thr309 (PKBbeta) and Thr305 (PKBgamma)
  Evidence (PMID 10226025; Rattus norvegicus, brain): Protein kinase B (PKB) is activated by phosphorylation of Thr308 and of Ser473. Thr308 is phosphorylated by the 3-phosphoinositide-dependent protein kinase-1 (PDK1) but the identity of the kinase that phosphorylates Ser473 (provisionally termed PDK2) is unknown.
- GSK3B (Glycogen synthase kinase-3 beta) down-regulates the activity of GYS1 by phosphorylation at Ser649 (VPPSPSLsRHSSPHQ), Ser645 (RPASVPPsPSLSRHS), Ser641 (YRYPRPAsVPPSPSL).
  Evidence (PMID 6772446; in vitro): Glycogen synthase kinase-3 phosphorylates three serine residues on glycogen synthase (sites 3a, 3b and 3c) which are all located in the same nine-amino-acid segment of the polypeptide chain. The sequence in this region is: Arg-Tyr-Pro-Arg-Pro-Ala-Ser(P)-Val-Pro-Pro-Ser(P)-Pro-Ser-Leu-Ser(P)-Arg-.
- GRB2 (Growth factor receptor-bound protein 2) up-regulates the activity of SOS1 by relocalization.
  Evidence (PMID 8479541; Homo sapiens; GRB2 associated guanine nucleotide exchange factor Sos activates Ras through the exchange of GDP for GTP): Furthermore, our results indicate that the interaction domains of sos1 and grb2 have evolved so as to bind ligands not with maximal strength but with specificities and affinities that maintain cooperativity. Grb2 binds and activates sos, which then activates ras, and this activates p110 independently of p85.
  Evidence (PMID 23452850; Mus musculus, embryonic cell line; GRB2 associated guanine nucleotide exchange factor Sos activates Ras through the exchange of GDP for GTP): Interaction domains of sos1/grb2 are finely tuned for cooperative control of embryonic stem cell fate.
- PI3K (complex: PIK3R1, PIK3CA) up-regulates the quantity of PIP3 (small molecule) [receptor] by chemical modification.
  Evidence (PMID 12040186; Homo sapiens): The activated PI3K converts the plasma membrane lipid phosphatidylinositol-4,5-bisphosphate [PI(4,5)P2] to phosphatidylinositol-3,4,5-trisphosphate [PI(3,4,5)P3].
  Evidence (PMID 24647478; Homo sapiens): Stimulation of tyrosine kinase receptors initiates a signaling cascade that activates pi3k. Activated pi3k uses pip2 to generate pip3, 24647478
- mTORC1 (complex: MTOR, RPTOR, DEPTOR, AKT1S1, MLST8) up-regulates the activity of RPS6K (protein family) by phosphorylation at Thr390 (DSKFTRQtPVDSPDD).
  Evidence (PMID 11914378; Homo sapiens): Thr229 phosphorylation requires prior phosphorylation of the Ser/Thr-Pro sites in the autoinhibitory domain and Thr389 in the linker domain [..]. Moreover, in vitro mTOR directly phosphorylates Ser371, and this event modulates Thr389phosphorylation by mTOR, compatible with earlier in vivo findings.
- mTORC1 (complex) down-regulates the activity of EIF4EBP1 by phosphorylation at Ser65 (FLMECRNsPVTKTPP), Thr36 (LPPGDYStTPGGTLF).
  Evidence (PMID 12747827; Homo sapiens, HEK-293 cell): Phosphorylated on serine and threonine residues in response to insulin, egf and pdgf. Phosphorylation at thr-37, thr-46, ser-65 and thr-70, corresponding to the hyperphosphorylated form, is regulated by mtorc1 and abolishes binding to eif4e.
  Evidence (PMID 23486913; Homo sapiens): These results indicate that arg, leu, and gln act coordinately to stimulate proliferation of ptr cells through activation of the mtor-rps6k-rps6-eif4ebp1 signal transduction pathway. Specifically as part of mtorc1, mtor directly phosphorylates the ribosomal protein s6 kinases (s6k1 and s6k2) and the eukaryotic initiation factor 4e (eif4e)-binding proteins (4e-bp1 and 4e-bp2), both of which control specific steps in the initiation of cap-dependent translation
  Evidence (PMID 9465032; Homo sapiens): Mtorc1 promotes protein synthesis by phosphorylating the eukaryotic initiation factor 4e (eif4e)- binding protein 1 (4e-bp1) and the p70 ribosomal s6 kinase 1 (s6k1). Raft1 phosphorylation of 4e-bp1 on thr-36 and thr-45 blocks its association with the cap-binding protein, eif-4e,in vitro. in response to insulin and nutrients, mtorc1, consisting of mtor, raptor (regulatory-associated protein of mtor), and mlst8, is activated and phosphorylates eukaryotic initiation factor 4e-binding protein (4ebp) and p70 s6 kinase to promote protein synthesis and cell size.
- CREB1 (Cyclic AMP-responsive element-binding protein 1) [nuclear factor] up-regulates Survival (phenotype) (indirect).
  Evidence (PMID 20660310; Homo sapiens): beta-catenin/CBP-driven transcription is critical for maintenance of an undifferentiated/proliferative state
- CREB1 [nuclear factor] up-regulates Proliferation (phenotype) (indirect).
  Evidence (PMID 20660310; Mus musculus, lung): Beta-catenin/CBP-driven transcription is critical for maintenance of an undifferentiated/proliferative state
- FOXO (protein family: FOXO6, FOXO3, FOXO4, FOXO1) [nuclear factor] down-regulates Proliferation (phenotype) (indirect).
  Evidence (PMID 14976264; Homo sapiens, HEK-293 cell): Sirt1 increased foxo3's ability to induce cell cycle arrest and resistance to oxidative stress
- GYS1 (Glycogen [starch] synthase, muscle) up-regulates Glycogen_synthesis (phenotype) (indirect).
  Evidence (PMID 14593110; Chlorocebus aethiops, COS cell): Glycogen synthase, a key enzyme in the regulation of glycogen synthesis by insulin, is controlled by multisite phosphorylation.
- SOS1 (Son of sevenless homolog 1) up-regulates the activity of HRAS as a guanine nucleotide exchange factor.
  Evidence (PMID 23132018; Homo sapiens): The enhancement of H-Ras GTP levels induced by oncogenic K-Ras was abrogated when the expression of endogenous Sos was suppressed, implicating Sos as an essential intermediate in the cross talk between oncogenic K-Ras and WT H-Ras.
- EIF4EBP1 (Eukaryotic translation initiation factor 4E-binding protein 1) down-regulates the activity of EIF4E by binding.
  Evidence (PMID 23584478; Homo sapiens): The rate-limiting factor for translation is eukaryotic translation initiation factor 4E (eIF4E), which is negatively regulated by eIF4E-binding protein 1 (4E-BP1).
- RPS6K (protein family: RPS6KA5, RPS6KA4, RPS6KA3, RPS6KA2, RPS6KA1) up-regulates the activity of mTORC1 (complex) by phosphorylation.
  Evidence (PMID 15342917; Homo sapiens, HEK-293 cell): The mitogen-activated protein kinase (mapk)-activated kinase, p90 ribosomal s6 kinase (rsk) 1, was found to interact with and phosphorylate tuberin at a regulatory site, ser-1798, located at the evolutionarily conserved c terminus of tuberin. Rsk1 phosphorylation of ser-1798 inhibits the tumor suppressor function of the tuberin/hamartin complex, resulting in increased mtor signaling to s6k1
- RPS6K (protein family) up-regulates mTORC1 (complex) by phosphorylation.
  Evidence (PMID 18722121; Homo sapiens): Ser719, ser721, and ser722 are the predominant rsk-dependent phosphorylation sites in raptor raptor phosphorylation regulates mtorc1 activity
- HRAS (GTPase HRas) up-regulates the activity of PI3K (complex) by binding.
  Evidence (PMID 8052307; Chlorocebus aethiops, COS cell): In vivo, dominant negative ras mutant n17 inhibits growth factor induced production of 3' phosphorylated phosphoinositides in pc12 cells, and transfection of ras, but not raf, into cos cells results in a large elevation in the level of these lipids. Grb2 binds and activates sos, which then activates ras, and this activates p110 independently of p85. it was also described that ras interacts with pi3k in a direct manner. lysine residue 227 is essential for the interaction of ras with pi3k
- HRAS up-regulates BRAF by binding.
  Evidence (PMID 18098337; Homo sapiens): BRAF kinase is a downstream target of KRAS and activates the MAPK pathway.
  Evidence (PMID 7706312; Mus musculus, NIH-3T3 cell): Association of B-Raf with immobilized Ras occurred independently of prior stimulation of cells with serum, suggesting that primarily the production of GTP-Ras by mitogen stimulation is critical for the formation of B-Raf_GTP-Ras complexes.
- HRAS up-regulates the activity of BRAF by binding.
  Evidence (PMID 21779497; Homo sapiens): The raf family of proteins (raf-1, a-raf, and b-raf) is serine/threonine kinases that bind to the effector region of ras-gtp, thus inducing translocation of the protein to the plasma membrane. Once there, raf proteins are activated and phosphorylated by different protein kinases.
- BRAF (Serine/threonine-protein kinase B-raf) up-regulates the activity of MEK1/2 (protein family) by phosphorylation.
  Evidence (PMID 8413257; in vitro): Raf-1 phosphorylation of MEK activated it, as judged by its ability to stimulate the phosphorylation of myelin basic protein by glutathione S-transferase-ERK1.
  Evidence (PMID 8131746; Mus musculus): Activation of mek family kinases requires phosphorylation of two conserved ser/thr residueserine residues 218 and 222 of human mek1 are the primary sites for phosphorylation by c-raf.
  Evidence (PMID 21900390; Homo sapiens): BRAFV600E has been shown to initiate thyroid follicular cell transformation. The BRAFV600E mutation disrupts the hydrophobic interaction, enabling the BRAF kinase to fold into a catalytically active formation, resulting in an almost 500-fold increase in kinase activity. Mutant BRAF can dimerize and activate MEK without Ras activation.
- BRAF up-regulates MEK1/2 (protein family) by phosphorylation.
  Evidence (PMID 8668348; Homo sapiens): We show that, consequently, b-raf interacts with mek-1 and mek-2 with a better affinity than does c-raf-1, thus strengthening the notion that b-raf is a stronger mek activator than c-raf-l.
- MEK1/2 (protein family: MAP2K2, MAP2K1) up-regulates ERK1/2 (protein family) by phosphorylation.
  Evidence (PMID 11971971; Homo sapiens): Mapk1 is phosphorylated by map2k1/mek1 and map2k2/mek2 on thr-185 and tyr-187 in response to external stimuli like insulin or ngf. Both phosphorylations are required for activity.
- ERK1/2 (protein family: MAPK3, MAPK1) up-regulates the activity of RPS6K (protein family) by phosphorylation at Ser221 (DHEKKAYsFCGTVEY), Ser363 (TSRTPKDsPGIPPSA), Thr573 (AENGLLMtPCYTANF), Ser380 (HQLFRGFsFVATGLM), Ser732 (RRVRKLPsTTL), Thr359 (DTEFTSRtPKDSPGI).
  Evidence (PMID 9430688; Chlorocebus aethiops, COS cell): Several lines of evidence indicate that the mapkap-k1 isoforms are also activated by mapks in vivo via the ras-dependent protein kinase cascade that is triggered by growth factors or tumor-promoting phorbol esters, such as phorbol 12-myristate 13-acetate (pma). here we identify six sites in mapkap-k1a that become phosphorylated in transfected cos-1 cells. The inactive form of mapkap-k1a in unstimulated cells is partially phosphorylated at ser222 and ser733. Stimulation with phorbol 12-myristate 13-acetate induces the phosphorylation of thr360, ser364, thr574, and ser381 and increases the phosphorylation of ser222 and ser733.
- ERK1/2 (protein family) up-regulates the activity of GAB1 by phosphorylation at Ser454 (YVPMNPNsPPRQHSS), Ser597 (VPMNPNLsSEDPNLF), Thr312 (ISYDIPPtPGNTYQI), Thr476 (EANYVPMtPGTFDFS).
  Evidence (PMID 15379552; Homo sapiens): Erk phosphorylation enhances hgf-dependent gab1/pi3k but inhibits egf-dependent gab1/pi3k association and activation implicates that mapk activation provides another specific regulatory mechanism which can result in divergent effects for distinct rtks.we identified four serine and two threonine residues that are phosphorylated by erk in vitro. Five of these phosphorylation sites (t312, s454, t476, s581, s597)
- GAB1 (GRB2-associated-binding protein 1) up-regulates PI3K (complex) by binding.
  Evidence (PMID 11043767; Homo sapiens): We have shown that gab1 colocalizes pi3k with sh2 domain-containing inositol phosphatase (ship) and shp2, two enzymes that regulate pi3k-dependent signaling. The src homology 2 (sh2) domain of the phosphatidylinositol 3-kinase (pi3k) regulatory subunit binds gab1 in a phosphorylation-independent manner. Moreover, the regulatory subunit of pi3k can mediate the association of gab1 and receptor protein-tyrosine kinases including the insulin, egf, and ngf receptors, all of which phosphorylate gab1.

Genes: AKT1, AKT1S1, AKT2, AKT3, ALK, ANGPT1, ANGPT2, ANGPT4, AREG, AXL, BDNF, BRAF, CREB1, CSF1, CSF1R, DDR1, DDR2, DEPTOR, EEF1A1, EFNA1, EFNA2, EFNA3, EFNA4, EFNA5, EGF, EGFR, EIF4E, EIF4EBP1, EPHA1, EPHA2, EPHA3, EPHA4, EPHA5, EPHA6, EPHA7, EPHA8, EPHB1, EPHB2, EPHB3, EPHB4, ERBB2, ERBB3, ERBB4, EREG, FGF1, FGF10, FGF16, FGF17, FGF18, FGF19, FGF2, FGF20, FGF21, FGF22, FGF23, FGF3, FGF4, FGF5, FGF6, FGF7, FGF8, FGF9, FGFR1, FGFR2, FGFR3, FGFR4, FLT1, FLT3, FLT3LG, FLT4, FOXO1, FOXO3, FOXO4, FOXO6, GAB1, GRB2, GSK3B, GYS1, HGF, HRAS, IGF1, IGF1R, IGF2, INS, INSR, INSRR, KDR, KIT, KITLG, LMTK1, LMTK2, LTK, MAP2K1, MAP2K2, MAPK1, MAPK3, MERTK, MET, MKNK1, MLST8, MST1R, MTOR, MUSK, NGF, NTF3, NTF4, NTRK1, NTRK2, NTRK3, PDGFA, PDGFB, PDGFC, PDGFD, PDGFRA, PDGFRB, PDPK1, PGF, PIK3CA, PIK3R1, PPP2CA, PRR5, PTEN, PTK7, RET, RICTOR, ROR1, ROR2, ROS1, RPS6KA1, RPS6KA2, RPS6KA3, RPS6KA4, RPS6KA5, RPTOR, RYK, SOS1, TEK, TGFA, TIE1, TYRO3, VEGFA, VEGFB, VEGFC, VEGFD